RIOX2: pathway-derived functional interactions
Reactome functional interaction network. Organism: Homo sapiens.

RIOX2 acts on [catalysis] RPL27A.